RHEA:46608: non-specific serine/threonine protein kinase (part 7 of 10)

- Oryza sativa subsp. japonica (Rice): LECRKS7, L-type lectin-domain containing receptor kinase S.7 (A0A0P0VIP0; physiological direction left-to-right; experimental; PMID:31833176); CERK1, Chitin elicitor receptor kinase 1 (A0A0P0XII1; experimental; PMID:23498959); CPK1, Calcium-dependent protein kinase 1 (A2ZVI7; curator inference); CIPK28, CBL-interacting protein kinase 28 (A3B529); HD6, Casein kinase II subunit alpha-2 (B6F107; curator inference); BSK3, Probable serine/threonine-protein kinase BSK3 (B9FDE0; curator inference); CPK14, Calcium-dependent protein kinase 14 (B9FKW9; curator inference); RLK10, LysM domain receptor-like kinase 10 (D7UPN3); ER2, LRR receptor-like serine/threonine-protein kinase ER2 (I1Z695; physiological direction left-to-right; curator inference; PMID:29692796); SAPK3, Serine/threonine-protein kinase SAPK3 (P0C5D6); CDKA-1, Cyclin-dependent kinase A-1 (P29618); CDKA-2, Cyclin-dependent kinase A-2 (P29619); CDKD-1, Cyclin-dependent kinase D-1 (P29620); CPK23, Calcium-dependent protein kinase 23 (P53682; experimental; PMID:11910009); CPK19, Calcium-dependent protein kinase 19 (P53683; curator inference); CPK7, Calcium-dependent protein kinase 7 (P53684; curator inference); CIPK21, CBL-interacting protein kinase 21 (Q0D4B2); SAPK2, Serine/threonine-protein kinase SAPK2 (Q0D4J7); WNK5, Probable serine/threonine-protein kinase WNK5 (Q0D541); WNK1, Probable serine/threonine-protein kinase WNK1 (Q0D598); CPK18, Calcium-dependent protein kinase 18 (Q0D715; experimental; PMID:25035404); WNK3, Probable serine/threonine-protein kinase WNK3 (Q0D847); Os06g0291600, Protein kinase G11A (Q0DCT8); TOR, Serine/threonine-protein kinase TOR (Q0DJS1; curator inference; PMID:28230163); CPK5, Calcium-dependent protein kinase 5 (Q0DYK7; curator inference); MPK13, Mitogen-activated protein kinase 13 (Q0E459); CDKB2-1, Cyclin-dependent kinase B2-1 (Q0J4I1); FLS2, LRR receptor-like serine/threonine-protein kinase FLS2 (Q0JA29); LECRK3, G-type lectin S-receptor-like serine/threonine-protein kinase LECRK3 (Q0JEU6; curator inference); CIPK11, CBL-interacting protein kinase 11 (Q0JI49); NEK1, Serine/threonine-protein kinase Nek1 (Q10GB1; curator inference); CAMK1, Calcium/calmodulin-dependent serine/threonine-protein kinase 1 (Q10KY3); CIPK10, CBL-interacting protein kinase 10 (Q10LQ2); MPK5, Mitogen-activated protein kinase 5 (Q10N20); CIPK9, CBL-interacting protein kinase 9 (Q10SC8); PID, Protein kinase PINOID (Q2QM77); NEK2, Serine/threonine-protein kinase Nek2 (Q2QMH1; curator inference); CIPK4, CBL-interacting protein kinase 4 (Q2QMI0); CPK27, Calcium-dependent protein kinase 27 (Q2QQR2; curator inference); CDKF-2, Putative cyclin-dependent kinase F-2 (Q2QSL4); CPK29, Calcium-dependent protein kinase 29 (Q2QVG8; curator inference); CPK28, Calcium-dependent protein kinase 28 (Q2QX45; curator inference); WNK9, Probable serine/threonine-protein kinase WNK9 (Q2QXC6); CPK26, Calcium-dependent protein kinase 26 (Q2QY37; curator inference); CIPK32, CBL-interacting protein kinase 32 (Q2QY53); WNK8, Probable serine/threonine-protein kinase WNK8 (Q2QYL8); CIPK14, CBL-interacting protein kinase 14 (Q2QYM3); PHOT1A, Phototropin-1A (Q2QYY8); XA21, Receptor kinase-like protein Xa21 (Q2R2D5; by similarity); WSS1, Receptor protein kinase WSS1 (Q2R560; by similarity); WNK6, Probable serine/threonine-protein kinase WNK6 (Q2RA93); CPK25, Calcium-dependent protein kinase 25 (Q2RAV0; curator inference); CIPK33, CBL-interacting protein kinase 33 (Q2RAX3); WNK7, Probable serine/threonine-protein kinase WNK7 (Q2RBE3); CIPK15, CBL-interacting protein kinase 15 (Q2RBF0); PHOT1B, Phototropin-1B (Q2RBR1); CDKE-1, Cyclin-dependent kinase E-1 (Q336M2); BSK1-2, Serine/threonine-protein kinase BSK1-2 (Q336V9; curator inference); MPK6, Mitogen-activated protein kinase 6 (Q336X9); MPK15, Mitogen-activated protein kinase 15 (Q53N72); CPK24, Calcium-dependent protein kinase 24 (Q53P85; experimental; PMID:16255173); MPK2, Mitogen-activated protein kinase 2 (Q5J4W4); Os01g0541900, Protein kinase and PP2C-like domain-containing protein (Q5JJY4); CDKC-2, Cyclin-dependent kinase C-2 (Q5JK68); CIPK8, CBL-interacting protein kinase 8 (Q5JLD8); CIPK30, CBL-interacting protein kinase 30 (Q5JLQ9); CIPK12, CBL-interacting protein kinase 12 (Q5JLS2); CIPK22, CBL-interacting protein kinase 22 (Q5KQF5); SAPK4, Serine/threonine-protein kinase SAPK4 (Q5N942); MKK1, Mitogen-activated protein kinase kinase 1 (Q5QN75); CIPK13, Putative CBL-interacting protein kinase 13 (Q5QNM6); MPK8, Mitogen-activated protein kinase 8 (Q5SN53); MPK11, Mitogen-activated protein kinase 11 (Q5VN19); MPK16, Mitogen-activated protein kinase 16 (Q5VP69); CPK2, Calcium-dependent protein kinase 2 (Q5VQQ5; curator inference); CIPK18, CBL-interacting protein kinase 18 (Q5W736); PUB70, U-box domain-containing protein 70 (Q5WA76); CIPK25, CBL-interacting protein kinase 25 (Q5Z6X0); CDKF-1, Cyclin-dependent kinase F-1 (Q5Z754); GSK4, Shaggy-related protein kinase GSK4 (Q5Z7J0; curator inference); MPK4, Mitogen-activated protein kinase 4 (Q5Z859); Os06g0724700, Serine/threonine-protein kinase ATR (Q5Z987); MPK12, Mitogen-activated protein kinase 12 (Q5Z9J0); FON1, Leucine-rich repeat receptor-like kinase protein FLORAL ORGAN NUMBER1 (Q5Z9N5); MPK10, Mitogen-activated protein kinase 10 (Q5ZCI1); NEK4, Serine/threonine-protein kinase Nek4 (Q60DG4; curator inference); CIPK20, CBL-interacting protein kinase 20 (Q60EY8); GSK2, Shaggy-related protein kinase GSK2 (Q60EZ2; curator inference); SIK1, LRR receptor-like serine/threonine-protein kinase SIK1 (Q658G7; physiological direction left-to-right; experimental; PMID:20128882); WNK2, Probable serine/threonine-protein kinase WNK2 (Q65X23); RLCK176, Receptor-like cytoplasmic kinase 176 (Q65XV8; curator inference); MPK7, Mitogen-activated protein kinase 7 (Q67C40); SERK3, LRR receptor kinase SERK2 (Q67X31; curator inference); CIPK19, CBL-interacting protein kinase 19 (Q68Y49); CPK22, Calcium-dependent protein kinase 22 (Q69IM9; curator inference); BRL1, Brassinosteroid LRR receptor kinase BRL1 (Q69JN6; curator inference); CIPK24, CBL-interacting protein kinase 24 (Q69Q47); ER1, LRR receptor-like serine/threonine-protein kinase ER1 (Q69SP5; physiological direction left-to-right; curator inference; PMID:26280413); CPK9, Calcium-dependent protein kinase 9 (Q6AVI8; curator inference); CCAMK, Calcium and calcium/calmodulin-dependent serine/threonine-protein kinase (Q6AVM3); CIPK27, Putative CBL-interacting protein kinase 27 (Q6ERS0); CIPK16, CBL-interacting protein kinase 16 (Q6ERS4); WNK4, Probable serine/threonine-protein kinase WNK4 (Q6EU49); CPK10, Calcium-dependent protein kinase 10 (Q6F3A6; curator inference); SIT1, L-type lectin-domain containing receptor kinase SIT1 (Q6H7D2; physiological direction left-to-right; experimental; PMID:24907341); CIPK26, CBL-interacting protein kinase 26 (Q6H7U5); CPK15, Calcium-dependent protein kinase 15 (Q6I587; curator inference); CPK16, Calcium-dependent protein kinase 16 (Q6I5I8; curator inference); RLCK185, Receptor-like cytoplasmic kinase 185 (Q6I5Q6; curator inference); CDKC-1, Cyclin-dependent kinase C-1 (Q6I5Y0); SERK4, LRR receptor kinase SERK2 (Q6K4T4; curator inference); CDKG-1, Cyclin-dependent kinase G-1 (Q6K5F8); CPK6, Calcium-dependent protein kinase 6 (Q6K968; curator inference); CKI1, Casein kinase 1 (Q6K9N1; experimental; PMID:14535884); MPK9, Mitogen-activated protein kinase 9 (Q6L5D4); MPK17, Mitogen-activated protein kinase 17 (Q6L5F7); CIPK31, CBL-interacting protein kinase 31 (Q6X4A2); NEK6, Serine/threonine-protein kinase Nek6 (Q6YY75; curator inference); CPK4, Calcium-dependent protein kinase 4 (Q6Z2M9; curator inference); MPK3, Mitogen-activated protein kinase 3 (Q6Z437); BAK1, LRR receptor kinase BAK1 (Q6Z4U4; curator inference); CDKF-4, Cyclin-dependent kinase F-4 (Q6Z8C8); CIPK6, CBL-interacting protein kinase 6 (Q6Z9F4); CDKC-1, Cyclin-dependent kinase C-3 (Q6ZAG3); BRL3, Brassinosteroid LRR receptor kinase BRL3 (Q6ZCZ2; curator inference); NEK3, Serine/threonine-protein kinase Nek3 (Q6ZEZ5; curator inference); SAPK6, Serine/threonine-protein kinase SAPK6 (Q6ZI44); CPK21, Calcium-dependent protein kinase 21 (Q6ZIU9; curator inference); CIPK23, CBL-interacting protein kinase 23 (Q6ZLP5); CPK8, Calcium-dependent protein kinase 8 (Q75GE8; curator inference); CIPK7, CBL-interacting protein kinase 7 (Q75GK4); SAPK10, Serine/threonine-protein kinase SAPK10 (Q75H77); CR4, Serine/threonine-protein kinase-like protein CR4 (Q75J39; experimental; PMID:22899082); MPK14, Mitogen-activated protein kinase 14 (Q75KK8); CIPK17, CBL-interacting protein kinase 17 (Q75L42); SAPK1, Serine/threonine-protein kinase SAPK1 (Q75LR7); SAPK9, Serine/threonine-protein kinase SAPK9 (Q75V57); MSL1, Leucine-rich repeat receptor protein kinase MSL1 (Q7F8Q9; by sequence model); LECRK4, G-type lectin S-receptor-like serine/threonine-protein kinase LECRK4 (Q7FAZ0; curator inference); LECRK2, G-type lectin S-receptor-like serine/threonine-protein kinase LECRK2 (Q7FAZ2; curator inference); LECRK1, G-type lectin S-receptor-like serine/threonine-protein kinase LECRK1 (Q7FAZ3; curator inference); BRL2, Brassinosteroid LRR receptor kinase BRL2 (Q7G768; curator inference); CIPK2, CBL-interacting protein kinase 2 (Q7X996); CPK17, Calcium-dependent protein kinase 17 (Q7XIM0; curator inference); IRE1, Serine/threonine-protein kinase/endoribonuclease IRE1 (Q7XIT1; curator inference); CIPK29, CBL-interacting protein kinase 29 (Q7XIW5); SAPK5, Serine/threonine-protein kinase SAPK5 (Q7XKA8); SAPK7, Serine/threonine-protein kinase SAPK7 (Q7XQP4); STRK1, Salt tolerance receptor-like cytoplasmic kinase 1 (Q7XR88; experimental; PMID:29581216); CPK12, Calcium-dependent protein kinase 12 (Q7XSQ5; curator inference); CDKG-2, Cyclin-dependent kinase G-2 (Q7XUF4); SIT2, L-type lectin-domain containing receptor kinase SIT2 (Q7XUN6; physiological direction left-to-right; by similarity); SERK2, LRR receptor kinase SERK2 (Q7XV05; curator inference); SAPK8, Serine/threonine-protein kinase SAPK8 (Q7Y0B9); CPK20, Calcium-dependent protein kinase 20 (Q84SL0; by similarity); CDKF-3, Cyclin-dependent kinase F-3 (Q84SN3); MPK1, Mitogen-activated protein kinase 1 (Q84UI5); HD16, Casein kinase 1-like protein HD16 (Q852L0; curator inference); CPK11, Calcium-dependent protein kinase 11 (Q852N6; curator inference); OSK3, Serine/threonine protein kinase OSK3 (Q852Q0; experimental; PMID:9870704); OSK4, Serine/threonine protein kinase OSK4 (Q852Q1; experimental; PMID:9870704); OSK1, Serine/threonine protein kinase OSK1 (Q852Q2; experimental; PMID:9870704); CDKB1-1, Cyclin-dependent kinase B1-1 (Q8L4P8); CIPK3, CBL-interacting protein kinase 3 (Q8LIG4); CPK3, Calcium-dependent protein kinase 3 (Q8LPZ7; curator inference); MSP1, Leucine-rich repeat receptor protein kinase MSP1 (Q8RZV7; by sequence model); BRI1, Brassinosteroid LRR receptor kinase BRI1 (Q942F3; curator inference); NEK5, Serine/threonine-protein kinase Nek5 (Q94CU5; curator inference); PID2, Protein kinase PINOID 2 (Q94E49); SERL2, LRR receptor kinase SERL2 (Q9FP13; curator inference); CPK13, Calcium-dependent protein kinase 13 (Q9FXQ3; curator inference); CIPK1, CBL-interacting protein kinase 1 (Q9LGV5); CIPK5, CBL-interacting protein kinase 5 (Q9LWM4); GSK1, Shaggy-related protein kinase GSK1 (Q9LWN0; curator inference); PHOT2, Phototropin-2 (Q9ST27)
- Pediculus humanus subsp. corporis (Body louse): Pink1, Serine/threonine-protein kinase Pink1, mitochondrial (E0W1I1; experimental; PMID:22645651, PMID:29160309)
- Physcomitrium patens (Spreading-leaved earth moss) (Physcomitrella patens): MEKK1b, Mitogen-activated protein kinase kinase kinase 1b (A9RVK2; by similarity); MKK1a, Mitogen-activated protein kinase kinase 1a (A9RWC9; by similarity); MKK1c, Mitogen-activated protein kinase kinase 1c (A9S5R3; by similarity); MPK4b, Mitogen-activated protein kinase 4b (A9S9Q8; experimental; PMID:27268428); MKK1b, Mitogen-activated protein kinase kinase 1b (A9SR33; by similarity); MEKK1a, Mitogen-activated protein kinase kinase kinase 1a (A9SY39; by similarity); MPK4a, Mitogen-activated protein kinase 4a (A9T142; experimental; PMID:27268428); SRK2A, Serine/threonine-protein kinase SRK2A (A9TF79; experimental; PMID:27268428); CERK1, Chitin elicitor receptor kinase 1 (A9TXT1; by similarity)
- Plasmodium berghei (strain Anka): CDPK3, Calcium-dependent protein kinase 3 (A0A509AFG4; by similarity); eIK2, Eukaryotic translation initiation factor 2-alpha kinase 2 (A0A509AH51; physiological direction left-to-right; curator inference); CDPK1, Calcium-dependent protein kinase 1 (A0A509AHB6; by similarity); PKG, cGMP-dependent protein kinase (A0A509AKL0; by similarity); CDPK6, Calcium-dependent protein kinase 6 (A0A509ALV6; by similarity); PK4, Eukaryotic translation initiation factor 2-alpha kinase PK4 (A0A509AMC3; physiological direction left-to-right; experimental; PMID:29241041); CDPK5, Calcium-dependent protein kinase 5 (A0A509AQE6; by similarity); CDPK4, Calcium-dependent protein kinase 4 (P62345; experimental; PMID:15137943); CRK2, Cyclin-dependent kinase 2 homolog (Q4Z6R1; by similarity)
- Plasmodium falciparum (isolate 3D7): CDPK5, Calcium-dependent protein kinase 5 (A0A5K1K8H0; experimental; PMID:20466936, PMID:31915223); PK4, Eukaryotic translation initiation factor 2-alpha kinase PK4 (C6KTB8; physiological direction left-to-right; by similarity); CRK2, Cyclin-dependent kinase 2 homolog (P61075; experimental; PMID:10722743, PMID:12869562, PMID:26094711); CDPK1, Calcium-dependent protein kinase 1 (P62344; experimental; PMID:19307175, PMID:22539638, PMID:23204525, PMID:26149123, PMID:28680058, PMID:29716996, PMID:32484216); eIK2, Eukaryotic translation initiation factor 2-alpha kinase 2 (Q8I265; physiological direction left-to-right; curator inference); PKG, cGMP-dependent protein kinase (Q8I719; experimental; PMID:12068803, PMID:12817987, PMID:25646845, PMID:26149123, PMID:29251493, PMID:30315162, PMID:31239348); CDPK4, Calcium-dependent protein kinase 4 (Q8IBS5; experimental; PMID:19307175, PMID:19666141); CDPK2, Calcium-dependent protein kinase 2 (Q8ICR0; experimental; PMID:23792132); CK1, Casein kinase I (Q8IHZ9; curator inference; PMID:26629826); eIK1, Eukaryotic translation initiation factor 2-alpha kinase 1 (Q8IL26; physiological direction left-to-right; curator inference); CDPK3, Calcium-dependent protein kinase 3 (Q9NJU9; by similarity)
- Plasmodium falciparum (isolate K1 / Thailand): CDPK2, Calcium-dependent protein kinase 2 (O15865; experimental; PMID:9247932); CDPK1, Calcium-dependent protein kinase 1 (P62343; experimental; PMID:8142371, PMID:8440720); PK2, Probable serine/threonine-protein kinase 2 (Q02595); CRK2, Cyclin-dependent kinase 2 homolog (Q07785; experimental; PMID:14604523, PMID:8844681)
- Plasmodium falciparum (isolate NF54): PDCK1, Calcium-dependent protein kinase 1 (A0A2I0BVG8; experimental; PMID:27923926); PKG, cGMP-dependent protein kinase (W7JX98; experimental; PMID:16325279)
- Pneumocystis carinii: MKP2, Mitogen-activated protein kinase 2 (O42781; experimental; PMID:9688951); MKP1, Mitogen-activated protein kinase 1 (O94737; experimental; PMID:10564487); CBK1, Serine/threonine-protein kinase CBK1 (Q6TGC6)
- Pyricularia oryzae (Rice blast fungus) (Magnaporthe oryzae): MPS1, Mitogen-activated protein kinase MPS1 (O13352; physiological direction left-to-right; curator inference; PMID:9770551); PMK1, Mitogen-activated protein kinase PMK1 (Q92246; physiological direction left-to-right; experimental; PMID:8946911)
- Pyricularia oryzae (strain 70-15 / ATCC MYA-4617 / FGSC 8958) (Rice blast fungus) (Magnaporthe oryzae): SSN3, Serine/threonine-protein kinase SSN3 (A4QXX4); YCK1, Serine/threonine protein kinase YCK1 (G4MYB0; curator inference; PMID:31392921); PMK1, Mitogen-activated protein kinase PMK11 (G4N0Z0; physiological direction left-to-right; experimental; PMID:8946911); MPS1, Mitogen-activated protein kinase MPS1 (G4N374; physiological direction left-to-right; curator inference; PMID:9770551); MKK2, Mitogen-activated protein kinase kinae MKK2 (G4N6Z6; physiological direction left-to-right; curator inference; PMID:28244240); MST11, Mitogen-activated protein kinase kinae kinase MST11 (G4N7X0; physiological direction left-to-right; curator inference; PMID:15749760); MCK1, Mitogen-activated protein kinase kinae kinase MCK1 (G4NDR3; physiological direction left-to-right; curator inference; PMID:18393612); MST7, Mitogen-activated protein kinase kinae MST7 (G4NEB8; physiological direction left-to-right; experimental; PMID:15749760); HRR25, Serine/threonine protein kinase HRR25 (G5EI58; curator inference; PMID:31392921); ATG1, Serine/threonine-protein kinase ATG1 (Q52EB3; by similarity); MST20, Serine/threonine-protein kinase MST20 (Q7Z8E9); HOG1, Mitogen-activated protein kinase HOG1 (Q9UV51; physiological direction left-to-right; by similarity)
- Rattus norvegicus (Rat): Oxsr1, Serine/threonine-protein kinase OSR1 (A0A8I5ZNK2; by similarity); Cdkl5, Cyclin-dependent kinase-like 5 (A0ABK0LCR6; by similarity); Smok, Sperm motility kinase (A1A5Q6); Hipk1, Homeodomain-interacting protein kinase 1 (A4L9P5; by similarity); Stk24, Serine/threonine-protein kinase 24 (B0LT89); Sbk2, Serine/threonine-protein kinase SBK2 (B1WBU5); Brsk1, Serine/threonine-protein kinase BRSK1 (B2DD29); Plk4, Serine/threonine-protein kinase PLK4 (B2GUY1; by similarity); Pink1, Serine/threonine-protein kinase PINK1, mitochondrial (B5DFG1; by similarity); Nek7, Serine/threonine-protein kinase Nek7 (D3ZBE5; physiological direction left-to-right; experimental; PMID:11516946); Map3k10, Mitogen-activated protein kinase kinase kinase 10 (D3ZG83); Nek8, Serine/threonine-protein kinase Nek8 (D3ZGQ5); Ulk3, Serine/threonine-protein kinase ULK3 (D3ZHP7; by similarity); Brsk2, Serine/threonine-protein kinase BRSK2 (D3ZML2); Nlk, Serine/threonine-protein kinase NLK (D3ZSZ3; by similarity); Pak5, Serine/threonine-protein kinase PAK 5 (D4A280); Eif2ak4, eIF-2-alpha kinase GCN2 (D4A7V9; by similarity); Stk11, Serine/threonine-protein kinase STK11 (D4AE59); Cit, Citron rho-interacting kinase (E9PSL7; by similarity); Stk10, Serine/threonine-protein kinase 10 (E9PTG8); Mink1, Misshapen-like kinase 1 (F1LP90); Bcr, Breakpoint cluster region protein (F1LXF1; physiological direction left-to-right; by similarity); Trio, Triple functional domain protein (F1M0Z1); Prkci, Protein kinase C iota type (F1M7Y5); Mark1, Serine/threonine-protein kinase MARK1 (O08678; experimental; PMID:9108484); Mark2, Serine/threonine-protein kinase MARK2 (O08679; by similarity); Slk, STE20-like serine/threonine-protein kinase (O08815); Pkn2, Serine/threonine-protein kinase N2 (O08874; physiological direction left-to-right; experimental; PMID:9121475); Dclk1, Serine/threonine-protein kinase DCLK1 (O08875); Cdk17, Cyclin-dependent kinase 17 (O35831); Cdk18, Cyclin-dependent kinase 18 (O35832); Stk3, Serine/threonine-protein kinase 3 (O54748; physiological direction left-to-right; by similarity); Cdc42bpa, Serine/threonine-protein kinase MRCK alpha (O54874; experimental; PMID:9418861); Aurkb, Aurora kinase B (O55099; by similarity); Pdpk1, 3-phosphoinositide-dependent protein kinase 1 (O55173); Pnck, Calcium/calmodulin-dependent protein kinase type 1B (O70150); Pim3, Serine/threonine-protein kinase pim-3 (O70444); Stk39, STE20/SPS1-related proline-alanine-rich protein kinase (O88506; by similarity); Taok1, Serine/threonine-protein kinase TAO1 (O88664; experimental; PMID:14517247); Dapk3, Death-associated protein kinase 3 (O88764; experimental; PMID:10602480, PMID:11384979, PMID:15096528, PMID:9840928); Camkk2, Calcium/calmodulin-dependent protein kinase kinase 2 (O88831); Hipk3, Homeodomain-interacting protein kinase 3 (O88850); Mos, Proto-oncogene serine/threonine-protein kinase mos (P00539); Prkca, Protein kinase C alpha type (P05696; by similarity); Camk2b, Calcium/calmodulin-dependent protein kinase type II subunit beta (P08413); Prkcd, Protein kinase C delta type (P09215; by similarity); Prkce, Protein kinase C epsilon type (P09216; by similarity); Prkcz, Protein kinase C zeta type (P09217; experimental; PMID:8378304); Pik3r4, Phosphoinositide 3-kinase regulatory subunit 4 (P0C0R5); Aak1, AP2-associated protein kinase 1 (P0C1X8; by similarity); Mapk7, Mitogen-activated protein kinase 7 (P0C865); Map3k7, Mitogen-activated protein kinase kinase kinase 7 (P0C8E4; by similarity); Camk2a, Calcium/calmodulin-dependent protein kinase type II subunit alpha (P11275; by similarity); Raf1, RAF proto-oncogene serine/threonine-protein kinase (P11345; physiological direction left-to-right; by similarity); Camk2g, Calcium/calmodulin-dependent protein kinase type II subunit gamma (P11730); Pkm, Pyruvate kinase PKM (P11980; physiological direction left-to-right; by similarity); Camk4, Calcium/calmodulin-dependent protein kinase type IV (P13234); Phkg1, Phosphorylase b kinase gamma catalytic chain, skeletal muscle/heart isoform (P13286); Araf, Serine/threonine-protein kinase A-Raf (P14056); Camk2d, Calcium/calmodulin-dependent protein kinase type II subunit delta (P15791); Gsk3a, Glycogen synthase kinase-3 alpha (P18265); Gsk3b, Glycogen synthase kinase-3 beta (P18266; by similarity); Csnk2a1, Casein kinase II subunit alpha (P19139; experimental; PMID:19330005); Mak, Serine/threonine-protein kinase MAK (P20793; by similarity); Mapk3, Mitogen-activated protein kinase 3 (P21708); Pim1, Serine/threonine-protein kinase pim-1 (P26794); Mapk6, Mitogen-activated protein kinase 6 (P27704); Prkaca, cAMP-dependent protein kinase catalytic subunit alpha (P27791; by similarity); Cdk4, Cyclin-dependent kinase 4 (P35426); Pak1, Serine/threonine-protein kinase PAK 1 (P35465; experimental; PMID:9032240); Map2k2, Dual specificity mitogen-activated protein kinase kinase 2 (P36506; by similarity); Cdk1, Cyclin-dependent kinase 1 (P39951; by similarity); Mtor, Serine/threonine-protein kinase mTOR (P42346; experimental; PMID:9465032); Cdk11b, Cyclin-dependent kinase 11B (P46892; physiological direction left-to-right; by similarity); Akt1, RAC-alpha serine/threonine-protein kinase (P47196; curator inference; PMID:9228007); Akt2, RAC-beta serine/threonine-protein kinase (P47197; by similarity); Mapk8, Mitogen-activated protein kinase 8 (P49185; experimental; PMID:11121042, PMID:16618812, PMID:21297631, PMID:9516415); Mapk9, Mitogen-activated protein kinase 9 (P49186; experimental; PMID:10856240); Mapk10, Mitogen-activated protein kinase 10 (P49187); Cdk7, Cyclin-dependent kinase 7 (P51952; by similarity); Limk1, LIM domain kinase 1 (P53669; physiological direction left-to-right; by similarity); Limk2, LIM domain kinase 2 (P53670; physiological direction left-to-right; by similarity); Prkaa1, 5'-AMP-activated protein kinase catalytic subunit alpha-1 (P54645; experimental; PMID:2369897, PMID:9029219); Stk16, Serine/threonine-protein kinase 16 (P57760); Aurka, Aurora kinase A (P59241; by similarity); Nek6, Serine/threonine-protein kinase Nek6 (P59895; experimental; PMID:11516946); Mapk1, Mitogen-activated protein kinase 1 (P63086); Prkcg, Protein kinase C gamma type (P63319; by similarity); Rps6kb1, Ribosomal protein S6 kinase beta-1 (P67999; experimental; PMID:12183455, PMID:8524831); Prkacb, cAMP-dependent protein kinase catalytic subunit beta (P68182); Prkcb, Protein kinase C beta type (P68403; by similarity); Mapk14, Mitogen-activated protein kinase 14 (P70618; by similarity); Csnk1a1, Casein kinase I isoform alpha (P97633); Camkk1, Calcium/calmodulin-dependent protein kinase kinase 1 (P97756); Gak, Cyclin-G-associated kinase (P97874; by similarity); Kalrn, Kalirin (P97924); Map2k1, Dual specificity mitogen-activated protein kinase kinase 1 (Q01986); Cdk5, Cyclin-dependent kinase 5 (Q03114); Nme1, Nucleoside diphosphate kinase A (Q05982; physiological direction left-to-right; by similarity); Sgk1, Serine/threonine-protein kinase Sgk1 (Q06226); Csnk1d, Casein kinase I isoform delta (Q06486; physiological direction left-to-right; experimental; PMID:15961172); Prkaa2, 5'-AMP-activated protein kinase catalytic subunit alpha-2 (Q09137; experimental; PMID:2369897, PMID:9029219); Cdk12, Cyclin-dependent kinase 12 (Q3MJK5); Mknk1, MAP kinase-interacting serine/threonine-protein kinase 1 (Q4G050; by similarity); Cdk20, Cyclin-dependent kinase 20 (Q4KM34); Cdk10, Cyclin-dependent kinase 10 (Q4KM47); Map2k7, Dual specificity mitogen-activated protein kinase kinase 7 (Q4KSH7; experimental; PMID:10051439); Hipk4, Homeodomain-interacting protein kinase 4 (Q4V793); Dyrk3, Dual specificity tyrosine-phosphorylation-regulated kinase 3 (Q4V8A3; by similarity); Taok3, Serine/threonine-protein kinase TAO3 (Q53UA7); Dclk2, Serine/threonine-protein kinase DCLK2 (Q5MPA9); Prp4k, Serine/threonine-protein kinase PRP4 homolog (Q5RKH1; physiological direction left-to-right; by similarity); Mknk2, MAP kinase-interacting serine/threonine-protein kinase 2 (Q5U2N4); Tnk2, Activated CDC42 kinase 1 (Q5U2X5); Prkd2, Serine/threonine-protein kinase D2 (Q5XIS9; by similarity); Cdkl2, Cyclin-dependent kinase-like 2 (Q5XIT0); Plk1, Serine/threonine-protein kinase PLK1 (Q62673; by similarity); Cilk1, Serine/threonine-protein kinase ICK (Q62726; experimental; PMID:8570168); Csnk1g1, Casein kinase I isoform gamma-1 (Q62761); Csnk1g2, Casein kinase I isoform gamma-2 (Q62762); Csnk1g3, Casein kinase I isoform gamma-3 (Q62763); Pak3, Serine/threonine-protein kinase PAK 3 (Q62829); Map2k5, Dual specificity mitogen-activated protein kinase kinase 5 (Q62862); Rock2, Rho-associated protein kinase 2 (Q62868); Cask, Peripheral plasma membrane protein CASK (Q62915); Map3k1, Mitogen-activated protein kinase kinase kinase 1 (Q62925); Clk3, Dual specificity protein kinase CLK3 (Q63117); Eif2ak2, Interferon-induced, double-stranded RNA-activated protein kinase (Q63184); Eif2ak1, Eukaryotic translation initiation factor 2-alpha kinase 1 (Q63185; physiological direction left-to-right; by similarity); Uhmk1, Serine/threonine-protein kinase Kist (Q63285; curator inference); Pkn1, Serine/threonine-protein kinase N1 (Q63433; experimental; PMID:8051089); Camk1, Calcium/calmodulin-dependent protein kinase type 1 (Q63450; experimental; PMID:8631893, PMID:8702851); Mapk4, Mitogen-activated protein kinase 4 (Q63454); Dyrk1a, Dual specificity tyrosine-phosphorylation-regulated kinase 1A (Q63470; experimental; PMID:22998443); Akt3, RAC-gamma serine/threonine-protein kinase (Q63484); Rps6ka1, Ribosomal protein S6 kinase alpha-1 (Q63531); Mapk12, Mitogen-activated protein kinase 12 (Q63538); Snrk, SNF-related serine/threonine-protein kinase (Q63553; experimental; PMID:8654423); Map3k8, Mitogen-activated protein kinase kinase kinase 8 (Q63562); Tesk1, Dual specificity testis-specific protein kinase 1 (Q63572); Speg, Striated muscle-specific serine/threonine-protein kinase (Q63638); Rock1, Rho-associated protein kinase 1 (Q63644; physiological direction left-to-right; by similarity); Cdk16, Cyclin-dependent kinase 16 (Q63686; experimental; PMID:16461345); Cdk2, Cyclin-dependent kinase 2 (Q63699; experimental; PMID:10542199); Map3k12, Mitogen-activated protein kinase kinase kinase 12 (Q63796; by similarity); Cdk9, Cyclin-dependent kinase 9 (Q641Z4; physiological direction left-to-right; by similarity); Pak2, Serine/threonine-protein kinase PAK 2 (Q64303; physiological direction left-to-right; by similarity); Prkg2, cGMP-dependent protein kinase 2 (Q64595; experimental; PMID:18031684); Prkch, Protein kinase C eta type (Q64617); Mapkapk3, MAP kinase-activated protein kinase 3 (Q66H84); Map3k11, Mitogen-activated protein kinase kinase kinase 11 (Q66HA1); Nuak2, NUAK family SNF1-like kinase 2 (Q66HE5; experimental; PMID:11284715, PMID:15893879); Cdkl1, Cyclin-dependent kinase-like 1 (Q66HE7); Dstyk, Dual serine/threonine and tyrosine protein kinase (Q6XUX2); Camk1g, Calcium/calmodulin-dependent protein kinase type 1G (Q7TNJ7; experimental; PMID:12753081); Stk40, Serine/threonine-protein kinase 40 (Q7TNL4); Wnk4, Serine/threonine-protein kinase WNK4 (Q7TPK6; experimental; PMID:16083423); Tnni3k, Serine/threonine-protein kinase TNNI3K (Q7TQP6; by similarity); Cdc42bpb, Serine/threonine-protein kinase MRCK beta (Q7TT49; by similarity); Mast1, Microtubule-associated serine/threonine-protein kinase 1 (Q810W7; by similarity); Sgk2, Serine/threonine-protein kinase Sgk2 (Q8R4U9); Sgk3, Serine/threonine-protein kinase Sgk3 (Q8R4V0); Mark3, MAP/microtubule affinity-regulating kinase 3 (Q8VHF0; by similarity); Stk17b, Serine/threonine-protein kinase 17B (Q91XS8; experimental; PMID:11481038); Chek1, Serine/threonine-protein kinase Chk1 (Q91ZN7; by similarity); Map4k3, Mitogen-activated protein kinase kinase kinase kinase 3 (Q924I2; by similarity); Tesk2, Dual specificity testis-specific protein kinase 2 (Q924U5); Trpm7, Transient receptor potential cation channel subfamily M member 7 (Q925B3; by similarity); Wnk1, Serine/threonine-protein kinase WNK1 (Q9JIH7; experimental; PMID:10828064, PMID:12374799, PMID:15350218, PMID:16083423, PMID:24803536); Taok2, Serine/threonine-protein kinase TAO2 (Q9JLS3); Cdkl3, Cyclin-dependent kinase-like 3 (Q9JM01); Ikbkb, Inhibitor of nuclear factor kappa-B kinase subunit beta (Q9QY78; by similarity); Plk3, Serine/threonine-protein kinase PLK3 (Q9R011); Plk2, Serine/threonine-protein kinase PLK2 (Q9R012); Sik1, Serine/threonine-protein kinase SIK1 (Q9R1U5; experimental; PMID:17939993); Prkcq, Protein kinase C theta type (Q9WTQ0; by similarity); Prkd1, Serine/threonine-protein kinase D1 (Q9WTQ1); Mapk13, Mitogen-activated protein kinase 13 (Q9WTY9; physiological direction left-to-right; experimental; PMID:10066767, PMID:20826544); Eif2ak3, Eukaryotic translation initiation factor 2-alpha kinase 3 (Q9Z1Z1; physiological direction left-to-right; by similarity); Mapk15, Mitogen-activated protein kinase 15 (Q9Z2A6); Ripk3, Receptor-interacting serine/threonine-protein kinase 3 (Q9Z2P5; by similarity); Sbk1, Serine/threonine-protein kinase SBK1 (Q9Z335)
- Saccharomyces cerevisiae (strain ATCC 204508 / S288c) (Baker's yeast): CDC28, Cyclin-dependent kinase 1 (P00546; by similarity); TPK3, cAMP-dependent protein kinase type 3 (P05986); CDC7, Cell division control protein 7 (P06243); TPK1, cAMP-dependent protein kinase type 1 (P06244); TPK2, cAMP-dependent protein kinase type 2 (P06245); SNF1, Carbon catabolite-derepressing protein kinase (P06782; experimental; PMID:15719021, PMID:2557546, PMID:3526554); STE7, Serine/threonine-protein kinase STE7 (P06784); PBS2, MAP kinase kinase PBS2 (P08018; physiological direction left-to-right; experimental; PMID:38270553); SPS1, Sporulation-specific protein 1 (P08458); SCH9, Serine/threonine-protein kinase SCH9 (P11792); YPK1, Serine/threonine-protein kinase YPK1 (P12688); KIN1, Serine/threonine protein kinase KIN1 (P13185); KIN2, Serine/threonine-protein kinase KIN2 (P13186); YAK1, Dual specificity protein kinase YAK1 (P14680); KSS1, Mitogen-activated protein kinase KSS1 (P14681); GCN2, eIF-2-alpha kinase GCN2 (P15442; experimental; PMID:10983975, PMID:17202131, PMID:2188100, PMID:7623840, PMID:8798780); CKA1, Casein kinase II subunit alpha (P15790; by similarity); FUS3, Mitogen-activated protein kinase FUS3 (P16892); PHO85, Cyclin-dependent protein kinase PHO85 (P17157; experimental; PMID:10490639, PMID:12407105, PMID:7973730, PMID:7973731, PMID:8108735, PMID:9584169); YPK2, Serine/threonine-protein kinase YPK2/YKR2 (P18961); CKA2, Casein kinase II subunit alpha' (P19454; by similarity); MCK1, Protein kinase MCK1 (P21965); DBF2, Cell cycle protein kinase DBF2 (P22204); KIN3, Serine/threonine-protein kinase KIN3 (P22209); NPR1, Nitrogen permease reactivator protein (P22211); RAD53, Serine/threonine-protein kinase RAD53 (P22216); VPS15, Serine/threonine-protein kinase VPS15 (P22219; physiological direction left-to-right; experimental; PMID:1756716, PMID:1988155, PMID:7989323); CMK2, Calcium/calmodulin-dependent protein kinase II (P22517); YCK1, Casein kinase I homolog 1 (P23291); YCK2, Casein kinase I homolog 2 (P23292); SGV1, Serine/threonine-protein kinase BUR1 (P23293; physiological direction left-to-right; curator inference; PMID:10982824); STE11, Serine/threonine-protein kinase STE11 (P23561); PKC1, Protein kinase C-like 1 (P24583); MEK1, Meiosis-specific serine/threonine-protein kinase MEK1 (P24719); SAT4, Serine/threonine-protein kinase HAL4/SAT4 (P25333); KIN82, Serine/threonine-protein kinase KIN82 (P25341); KCC4, Probable serine/threonine-protein kinase KCC4 (P25389); SSK22, Serine/threonine-protein kinase SSK22 (P25390); CMK1, Calcium/calmodulin-dependent protein kinase I (P27466); CDC15, Cell division control protein 15 (P27636); PRR1, Serine/threonine-protein kinase PRR1 (P28708; experimental; PMID:16319894); HRR25, Casein kinase I homolog HRR25 (P29295; experimental; PMID:1495994); PSK1, Serine/threonine-protein kinase PSK1 (P31374); DBF20, Serine/threonine-protein kinase DBF20 (P32328); KNS1, Dual specificity protein kinase KNS1 (P32350); IRE1, Serine/threonine-protein kinase/endoribonuclease IRE1 (P32361; physiological direction left-to-right; experimental; PMID:18191223, PMID:8663458, PMID:9528768); HOG1, Mitogen-activated protein kinase HOG1 (P32485; physiological direction left-to-right; experimental; PMID:12482976, PMID:15448699, PMID:38270553); MKK1, MAP kinase kinase MKK1/SSP32 (P32490); MKK2, MAP kinase kinase MKK2/SSP33 (P32491); CDC5, Cell cycle serine/threonine-protein kinase CDC5/MSD2 (P32562; experimental; PMID:11371343, PMID:12056824); IME2, Meiosis induction protein kinase IME2/SME1 (P32581); TOR2, Serine/threonine-protein kinase TOR2 (P32600; experimental; PMID:8846782); ALK2, Serine/threonine-protein kinase Haspin homolog ALK2 (P32789); ELM1, Serine/threonine-protein kinase ELM1 (P32801); SWE1, Mitosis inhibitor protein kinase SWE1 (P32944); HSL1, Probable serine/threonine-protein kinase HSL1 (P34244); TOR1, Serine/threonine-protein kinase TOR1 (P35169; experimental; PMID:10436010, PMID:34535752); PTK1, Serine/threonine-protein kinase PTK1/STK1 (P36002); NNK1, Nitrogen network kinase 1 (P36003); KKQ8, Probable serine/threonine-protein kinase KKQ8 (P36004); KDX1, Serine/threonine-protein kinase KDX1 (P36005); YPK3, Serine/threonine-protein kinase YPK3 (P38070; experimental; PMID:11062466); AKL1, Serine/threonine-protein kinase AKL1 (P38080; experimental; PMID:12956961); TEL1, Serine/threonine-protein kinase TEL1 (P38110); MEC1, Serine/threonine-protein kinase MEC1 (P38111); CHK1, Serine/threonine-protein kinase CHK1 (P38147); RIM11, Serine/threonine-protein kinase RIM11/MSD1 (P38615); RCK1, Serine/threonine-protein kinase RCK1 (P38622); RCK2, Serine/threonine-protein kinase RCK2 (P38623); KSP1, Serine/threonine-protein kinase KSP1 (P38691); KIC1, Serine/threonine-protein kinase KIC1 (P38692); HAL5, Serine/threonine-protein kinase HAL5 (P38970); SAK1, SNF1-activating kinase 1 (P38990); IPL1, Aurora kinase (P38991); DUN1, DNA damage response protein kinase DUN1 (P39009); SSN3, Meiotic mRNA stability protein kinase SSN3 (P39073; experimental; PMID:10360183, PMID:11331604, PMID:12200444, PMID:12520306, PMID:14749387, PMID:15687503, PMID:9702190); YCK3, Casein kinase I homolog 3 (P39962); RIO2, Serine/threonine-protein kinase RIO2 (P40160; experimental; PMID:12690111); PRK1, Actin-regulating kinase PRK1 (P40494; experimental; PMID:11739778, PMID:12956961, PMID:13679512, PMID:9885245); BUB1, Spindle assembly checkpoint serine/threonine-protein kinase BUB1 (P41695; curator inference; PMID:7969164); SMK1, Sporulation-specific mitogen-activated protein kinase SMK1 (P41808); RIM15, Serine/threonine-protein kinase RIM15 (P43565); CAK1, Serine/threonine-protein kinase CAK1 (P43568); ALK1, Serine/threonine-protein kinase Haspin homolog ALK1 (P43633); TOS3, Serine/threonine-protein kinase TOS3 (P43637); IKS1, Probable serine/threonine-protein kinase IKS1 (P47042); PTK2, Serine/threonine-protein kinase PTK2/STK2 (P47116); CLA4, Serine/threonine-protein kinase CLA4 (P48562); MRK1, Serine/threonine-protein kinase MRK1 (P50873); ATG1, Serine/threonine-protein kinase ATG1 (P53104; experimental; PMID:24440502, PMID:24905091); FMP48, Probable serine/threonine-protein kinase FMP48 (P53233); BUD32, EKC/KEOPS complex subunit BUD32 (P53323; curator inference; PMID:12023889); SSK2, MAP kinase kinase kinase SSK2 (P53599); FPK1, Flippase kinase 1 (P53739); CBK1, Serine/threonine-protein kinase CBK1 (P53894); ARK1, Actin-regulating kinase 1 (P53974); MPS1, Serine/threonine-protein kinase MPS1 (P54199; experimental; PMID:11278681, PMID:19269975, PMID:22561345); SLT2, Mitogen-activated protein kinase SLT2/MPK1 (Q00772); BCK1, Serine/threonine-protein kinase BCK1/SLK1/SSP31 (Q01389); KIN4, Serine/threonine-protein kinase KIN4 (Q01919); FRK1, Fatty acyl-CoA synthetase and RNA processing-associated kinase 1 (Q03002); PKH3, Serine/threonine-protein kinase PKH3 (Q03306); PKH1, Serine/threonine-protein kinase PKH1 (Q03407); STE20, Serine/threonine-protein kinase STE20 (Q03497); TDA1, Serine/threonine-protein kinase TDA1 (Q03533); SKY1, Serine/threonine-protein kinase SKY1 (Q03656); VHS1, Serine/threonine-protein kinase VHS1 (Q03785); ISR1, Serine/threonine-protein kinase ISR1 (Q06098); PSK2, Serine/threonine-protein kinase PSK2 (Q08217); HRK1, Serine/threonine-protein kinase HRK1 (Q08732); ENV7, Serine/threonine-protein kinase ENV7 (Q12003); RTK1, Probable serine/threonine-protein kinase RTK1 (Q12100); YPL150W, Putative serine/threonine-protein kinase YPL150W (Q12152); RIO1, Serine/threonine-protein kinase RIO1 (Q12196; experimental; PMID:12135737); YGK3, Glycogen synthase kinase-3 homolog YGK3 (Q12222); PKH2, Serine/threonine-protein kinase PKH2 (Q12236); GIN4, Serine/threonine-protein kinase GIN4 (Q12263); PRR2, Serine/threonine-protein kinase PRR2 (Q12310; experimental; PMID:11062466, PMID:16319894); SKM1, Serine/threonine-protein kinase SKM1 (Q12469); SKS1, Serine/threonine-protein kinase SKS1 (Q12505)
